Polypeptide chain elongation in Escherichia coli O9:H4 (strain HS)

Class: Protein biosynthesis

Member: Elongation factor P, gene efp (EcHS_A4389), UniProt A8A7P4
  Location: Cytoplasm
  Function: Involved in peptide bond synthesis. Alleviates ribosome stalling that occurs when 3 or more consecutive Pro residues or the sequence PPG is present in a protein, possibly by augmenting the peptidyl transferase activity of the ribosome. Modification of Lys-34 is required for alleviation.
  Evidence for the pathway: by sequence model
Member: Elongation factor protein EfpL, gene efpL (EcHS_A2309), UniProt A8A234
  Location: Cytoplasm
  Function: Involved in peptide bond synthesis. Alleviates ribosome stalling at di-proline-containing sequences; in rare cases stalled nascent peptides lacking di-Pro can also be rescued.
  Evidence for the pathway: by sequence model
